CD5L
Organism: Homo sapiens
Protein name: CD5 antigen-like

Ligands in cell-cell communication lists:
CD40LG (CD40 ligand): listed by Qiao 2014